Underlying renoprotective mechanisms of anthraquinones by inhibiting TGFB1/Smad and Wnt1/Beta-catenin signaling pathways
Anthraquinones from Rheum officinale Ameliorate Renal Fibrosis in Acute Kidney Injury and Chronic Kidney Disease. Hao-Yu Feng, et al. Drug Des Devel Ther. 2025;19(NA). PMC12246835, F2

The underlying renoprotective mechanisms of anthraquinones by inhibiting TGF-β1/Smad and Wnt1/β-catenin signaling pathways. AKI and CKD lead to the activations of profibrotic TGF-β1/Smad and Wnt/β-catenin signaling pathways. Treatment with anthraquinones such as rhein, chrysophanol, and rhein-8-O-glc could improve renal function and inhibit renal fibrosis by inhibiting the TGF-β1/Smad signaling pathway. Rhein could improve renal function and inhibit renal fibrosis by inhibiting the Wnt1/β-catenin signaling pathway

Automatic matches of the figure's words to Homo sapiens gene names (unchecked): TGFBR1, SMAD2, SMAD3, LRP5, LRP6, SMAD7, APC, SMAD4, CTNNB1
